iAM_Pc455: Nucleotides
Organism: Plasmodium cynomolgi strain B
4 reactions and 6 genes.
The model file names no subsystems; reactions are grouped by the subsystem or pathway that their identifiers have in BiGG, VMH, KEGG or MetaCyc, so a group may be only a fragment of its pathway.

- H+ + Nicotinamide adenine dinucleotide phosphate - reduced + Oxidized thioredoxin -> Nicotinamide adenine dinucleotide phosphate + Reduced thioredoxin in the mitochondria. Thioredoxin reductase  NADPH (EC 1.8.1.9, 1.6.4.5), encoded by PCYB_121860 and (PCYB_073140 or PCYB_133740).
- AMP + GTP <-> ADP + GDP in the mitochondria. Adentylate kinase  GTP (EC 2.7.4.10, 2.7.4.4), encoded by PCYB_052870.
- AMP + H2O + H+ -> IMP + Ammonium in the cytosol. Adenosine monophosphate deaminase (EC 3.5.4.17, 3.5.4.6), encoded by PCYB_123310.
- P1,P4-Bis(5'-adenosyl) tetraphosphate + H2O -> AMP + ATP + 2 H+ in the cytosol. Ap4A hydrolase, asymmetrically (EC 3.6.1.61, 3.6.1.17), encoded by PCYB_102120.

Genes: PCYB_121860, PCYB_073140, PCYB_133740, PCYB_052870, PCYB_123310, PCYB_102120